ITM2A: innate immunity interactions
Curated in InnateDB. Organism: Homo sapiens.

RNF2 interacts with ITM2A (physical association). coimmunoprecipitation, epithelial cell, prostate gland, PMID 24457600; affinity chromatography technology, PMID 24457600